N-Pantothenoylcysteine (cpd02524) in ModelSEED biochemistry

formula C12H21N2O6S, charge -1, mass 321.0; SMILES CC(C)(CO)[C@@H](O)C(=O)NCCC(=O)N[C@@H](CS)C(=O)[O-]; InChIKey QSYCTARXWYLMOF-CBAPKCEASA-M

Synonyms: D-Pantothenoyl-L-cysteine; N-((R)-Pantothenoyl)-L-cysteine; N-pantothenoyl-cysteine; N-{N-[(2R)-2,4-dihydroxy-3,3-dimethylbutanoyl]-beta-alanyl}-L-cysteinate

KEGG C04079; MetaCyc N-PANTOTHENOYL-CYSTEINE; ChEBI 58480; BiGG ptcys

Consumed in:
- H+ + N-Pantothenoylcysteine => CO2 + Pantetheine (rxn02129, EC 4.1.1.30)
- ATP + N-Pantothenoylcysteine <=> ADP + H+ + (R)-4'-Phosphopantothenoyl-L-cysteine (rxn03047, EC 2.7.1.33)